Focal adhesion signaling pathway highlighting those genes that are differentially expressed compared to untreated control ovaries and identifying by color the treatment group(s) from which the differentially expressed genes came
Gene bionetworks that regulate ovarian primordial follicle assembly. Eric Nilsson, et al. BMC Genomics. 2013;14:496-496. PMC3726361, F4

Focal adhesion signaling pathway highlighting those genes that are differentially expressed compared to untreated control ovaries and identifying by color the treatment group(s) from which the differentially expressed genes came. Adapted from KEGG pathway rno04510, Kanehisa Laboratories, Kyoto University, Japan.

Automatic matches of the figure's words to Homo sapiens gene names (unchecked): RHOA, VASP, ILK, PTEN, FYN, PARL, JUN, PGF, LAP, BAD, FGF2, INHBA
